# PPP1R2B
Organism: Homo sapiens
Identifier: Q6NXS1
Protein name: Protein phosphatase inhibitor 2 family member B

Regulation collected from pathway and interaction resources:
Signalling regulators without a cited paper, each acts on PPP1R2B: CSNK2A1 [PhosphoSite]
Phosphorylation at Ser121 by CSNK2A1 [PhosphoSite]
Phosphorylation at Ser122 by CSNK2A1 [PhosphoSite]
Phosphorylation at Ser127 by CSNK2A1 [PhosphoSite]
Binding partners, no direction known: PPP1CB [HuRI, IntAct; PMID 25416956, 32296183]

Intercellular roles and location: intracellular